ERG25 (SGD:S000003292)
Organism: Saccharomyces cerevisiae S288C
Type: Gene Ontology causal activity model

Annotated activities:
- ERG25 has C-4 methylsterol oxidase activity [direct assay: PMID 8663358]
- ERG25 acts in ergosterol biosynthetic process [direct assay: PMID 8663358]
Other statements:
- ERG25 (located in endoplasmic reticulum membrane) [direct assay: PMID 8663358]
- ERG25 (located in plasma membrane) [direct assay: PMID 8663358]